Ceftriaxone
Danio rerio, Comparative Toxicogenomics Database, MeSH D002443

Ceftriaxone affects the expression of mRNA:
- or42d3 (PMID 28963076)

Effects on cell and tissue processes:
- Ceftriaxone inhibits the reaction [Ethanol results in decreased L-glutamate import], in Embryo, Nonmammalian, Brain (PMID 32173352)
